N-Methylanthranilate
KEGG compound C03005
Also called: N-Methylanthranilic acid; 2-(Methylamino)benzoic acid

Properties:
  Formula: C8H9NO2
  Exact mass: 151.0633
  Mol weight: 151.16

Reactions:
  S-Adenosyl-L-methionine + Anthranilate <=> S-Adenosyl-L-homocysteine + N-Methylanthranilate (R00984, EC 2.1.1.111)
  ATP + N-Methylanthranilate + CoA <=> AMP + Diphosphate + N-Methylanthraniloyl-CoA (R07416, EC 6.2.1.32)

Pathways:
  Biosynthesis of various alkaloids (map00996)
  Biosynthesis of alkaloids derived from shikimate pathway (map01063)
  Biosynthesis of secondary metabolites (map01110)

Cross-references:
  CAS: 119-68-6
  PubChem: 5914
  ChEBI: 16394 36557
  J-GLOBAL: J5.315E
